1,2,4-triazolo(1,5-c)pyrimidine
Homo sapiens, Comparative Toxicogenomics Database, MeSH C494034

Interactions in context:
- 1,2,4-triazolo(1,5-c)pyrimidine analog binds to and results in decreased activity of ADORA2A protein (PMID 19109019)
